Curated chemical-gene interactions, Comparative Toxicogenomics Database
Organism: Danio rerio

Effects on cell and tissue processes:
- the compound inhibits the reaction [[lipopolysaccharide, E coli O55-B5 results in increased nitric oxide metabolic process] which results in increased abundance of Nitric Oxide], in Embryo, Nonmammalian (PMID 35272244)

Compound: 6-methoxyflavone (MeSH C000593132)
